# SH3GLB1
Type: protein
Organism: Homo sapiens
Identifier: Q9Y371
Protein name: Endophilin-B1

Targets:
SH3GLB1 up-regulates BAK1 (indirect). PMID 16227588
SH3GLB1 up-regulates Endocytosis (phenotype) (indirect). PMID 25517094
SH3GLB1 up-regulates BAX by binding. PMID 16227588
SH3GLB1 up-regulates BECN1 by binding. PMID 21311563
SH3GLB1 up-regulates CBL by binding. PMID 11894095